Regulation of CSCs by inflammatory cytokine networks
Cancer Stem Cells. Zuoren Yu, et al. Int J Biochem Cell Biol. ;44(12):2144-2151. PMC3496019, F2

Regulation of CSCs by inflammatory cytokine networks. Binding of the IL-6-IL-6R complex to gp130, and IL-8 to CXCR1/2 activates the NF-κB pathway via Stat3 and Akt signaling. IL-6 and IL-8 production of NF-κB generates a positive feedback loop that maintains constitutive pathway activation. Inhibition of pathway components by pharmacologic agents is illustrated.

Candidate Homo sapiens genes, from OCR of the figure and alias matching: CXCR1, CXCR2, STAT3, PTEN, BMI1, RELA, CCND1
Candidate Mus musculus genes, from OCR of the figure and alias matching: Cxcr1, Cxcr2, Stat3, Pten, Rela, Ccnd1
